Curated chemical-gene interactions, Comparative Toxicogenomics Database
Organism: Rattus norvegicus

The compound results in increased activity of protein:
- Mmp2, Mmp9 (PMID 21058936)

The compound results in increased expression of mRNA:
- Mmp2, Mmp9 (PMID 21058936)

The compound binds to protein:
- Cyp1a2 (PMID 8905919)

Interactions in context:
- the compound inhibits the reaction [CYP1A2 protein results in increased metabolism of Phenacetin] (PMID 8905919)
- [biphenylylacetic acid co-treated with the compound] results in increased expression of IL1B mRNA (PMID 16824509)
- [biphenylylacetic acid co-treated with the compound] results in increased expression of IL1B protein (PMID 16824509)

Compound: Norfloxacin (MeSH D009643)
